SSA3 (SGD:S000000171)
Organism: Saccharomyces cerevisiae S288C
Type: Gene Ontology causal activity model

Annotated activities:
- SSA3 has ATP hydrolysis activity [PMID 3302682]
- SSA3 acts in protein quality control for misfolded or incompletely synthesized proteins [PMID 24855027]
- SSA3 acts in SRP-dependent cotranslational protein targeting to membrane, translocation [PMID 8754838]
- SSA3 acts in protein folding [PMID 9789005]
- SSA3 has obsolete unfolded protein binding [PMID 9789005]
Other statements:
- SSA3 (located in cytosol) [PMID 10745074]